A KEGG ortholog group

Name of this ortholog: neutrophilic granule protein
KEGG ortholog K29090
Symbol: NGP

Genes in model organisms
- Rattus norvegicus (rat): Ngp
